Pathway figure: Simplified overview of the fatty acid biosynthesis and some of the competing pathways in cyanobacteria (adapted from Liu et al
Paper: Renewable energy from Cyanobacteria: energy production optimization by metabolic pathway engineering. Naira Quintana, et al. Appl Microbiol Biotechnol. 2011 Aug;91(3):471-490. PMC3136707, Fig. 2

Caption: Simplified overview of the fatty acid biosynthesis and some of the competing pathways in cyanobacteria (adapted from Liu et al. ). Pathways not present in cyanobacteria or those which are unknown are indicated with dashed lines. Genes encoding metabolic enzymes: aas, accBCDA, atfA, eno, fabD, fabH, fadD, FASII, gpm, odh, pdh, plsX/plsY, ppc, pps, pta, pyk, thI. Metabolites: 2PG, 3PG, FAEE, OAA, PEP, PYR
